STAT3 signaling pathway in cancer cells
STAT3 as a potential therapeutic target in triple negative breast cancer: a systematic review. Jiang-Jiang Qin, et al. J Exp Clin Cancer Res. 2019;38:195. PMC6518732, F1

The STAT3 signaling pathway in cancer cells. Under normal physiological conditions, STAT3 activation is strictly controlled by the endogenous inhibitors, including the protein inhibitor of activated STAT (PIAS), the suppressor of cytokine signaling (SOCS), and several protein tyrosine phosphatases (PTPs). Once the upstream cytokines (e.g., IL-6) or growth factors (e.g., EGF, FGF, and VEGF) bind to cell surface receptors, STAT3 is phosphorylated and activated by JAK or Src. The nonreceptor tyrosine kinases (e.g., Src and Abl) also phosphorylate STAT3. The phosphorylated STAT3 undergoes dimerization and translocates from cytoplasm into the nucleus. The activated STAT3 further binds to DNA and its coactivators (e.g., NCOA, APE, and CBP) and induces the transcription of its downstream target genes

Candidate Homo sapiens genes, from OCR of the figure and alias matching: EGF, EGFR, SRC, PTPRT, STAT3
